Diquafosol tetrasodium (USAN)
KEGG drug D03864
Also called: Diquafosol sodium (JAN); Ins 365

[Properties]
* Formula: C18H22N4Na4O23P4
* Exact mass: 969.8807
* Mol weight: 970.19

[Efficacy]
* Corneal protection, P2Y2 receptor agonist

[Targets]
* P2RY2

[Pathways of the targets]
* Neuroactive ligand-receptor interaction (hsa04080)

[Classification]
* Anatomical Therapeutic Chemical (ATC) classification > S SENSORY ORGANS > S01 OPHTHALMOLOGICALS > S01X OTHER OPHTHALMOLOGICALS > S01XA Other ophthalmologicals > S01XA33 Diquafosol
* Therapeutic category of drugs in Japan > 1  Agents affecting nervous system and sensory organs > 13  Agents affecting sensory organs > 131  Ophthalmic agents > 1319  Others
* Target-based classification of drugs > G Protein-coupled receptors > Rhodopsin family > Purine / pyrimidine > P2RY2
* New drug approvals in Japan [br08318.html] > Drugs with new active ingredients

[Comment]
* Enhancement of mucosal hydration in the treatment of chronic dry eye
* Therapeutic category: 1319
* ATC code: S01XA33
* Product: D03864<JP>

[Cross-references]
* CAS: 211427-08-6
* PubChem: 17397949
* LigandBox: D03864
* NIKKAJI: J1.637.670A
